SynGO synapse annotation of Nefh
GO-CAM causal activity model. Organism: Mus musculus.
Rationale: Authors do not address the specific role of alpha-internexin but of neurofilaments, which are heteropolimers made up of NFL, NFM, NFH and alpha-internexin. They investigate the role of neurofilaments by creating a triple knockout mouse by knocking out alpha-internexin, NFH and NFL and address the role of these proteins in synaptic transmission. Tetanic stimulation of Schaffer-collateral pathway in slices induced LTP of fEPSPs in control but not knockout conditions, which suggest a role of these protein in synaptic transmission. Although this is not a direct confirmation of the function of alpha-internexin, the function of this protein is redundant with the function of neurofilaments.. Experimental description: From supplementary information: "Adult male or female mice of the C57BL/6J-rich strain, aged 3 - 12 months were used in all experiments"

Annotated activities:
1. structural constituent of postsynaptic intermediate filament cytoskeleton, enabled by Nefh [PMID 25869803]
   occurs in: Schaffer collateral - CA1 synapse [PMID 25869803]

Gene products: Nefh